# KIF1A
Organism: Homo sapiens

Complexes listed under this subunit:
- KIF1A x4 [PDB; PDB:4egx, PDB:4ejq]